Reaction: Reduced nicotinamide guanine dinucleotide (MNXM1100086) + XMP (MNXM1104385) = IMP (MNXM1101868) + nicotinamide guanine dinucleotide (MNXM1108405) + H2O (WATER)
Not balanced or not checked.
Compounds:
- Reduced nicotinamide guanine dinucleotide (MNXM1100086; sabiorkM:30818)
- XMP (MNXM1104385; chebi:57464), C10H11N4O9P, charge -2, SMILES O=C1NC(=O)C2=C(N1)N([C@@H]1O[C@H](COP(=O)([O-])[O-])[C@@H](O)[C@H]1O)C=N2
- IMP (MNXM1101868; chebi:58053), C10H11N4O8P, charge -2, SMILES O=C1NC=NC2=C1N=CN2[C@@H]1O[C@H](COP(=O)([O-])[O-])[C@@H](O)[C@H]1O
- nicotinamide guanine dinucleotide (MNXM1108405; chebi:44264), C21H26N7O15P2, charge -1, SMILES NC(=O)C1=CC=C[N+]([C@@H]2O[C@H](COP(=O)([O-])OP(=O)([O-])OC[C@H]3O[C@@H](N4C=NC5=C4N=C(N)NC5=O)[C@H](O)[C@@H]3O)[C@@H](O)[C@H]2O)=C1
- H2O (WATER; mnx:WATER), H2O, charge 0, SMILES [H]O[H]

The same reaction in each source database:
- SABIO-RK: H2O + IMP + Nicotinamide guanine dinucleotide = H+ + XMP + Reduced nicotinamide guanine dinucleotide

Names: IMP dehydrogenase
EC numbers: 1.1.1.205 (IMP dehydrogenase)
Source identifiers: SABIO-RK 14875
MetaNetX MNXR172684
